# kelch repeat and BTB domain-containing protein 11
KEGG ortholog K10476
Symbol: KBTBD11

Functional classification
* KEGG Orthology (KO) > Brite Hierarchies > Protein families: genetic information processing > Ubiquitin system
* Ubiquitin system > Ubiquitin ligases (E3) > Multi subunit Ring-finger type E3 > Cul3 complex > Adoptor and target recognizing subunit (BTB)

Genes in model organisms
* Homo sapiens (human): KBTBD11
* Mus musculus (house mouse): Kbtbd11
* Rattus norvegicus (rat): Kbtbd11
* Danio rerio (zebrafish): kbtbd11

References
* Watanabe K et al. Kbtbd11 gene expression in adipose tissue increases in response to feeding and affects adipocyte differentiation. J Diabetes Investig 10:925-932 (2019) doi:10.1111/jdi.12995
